Biosynthesis of elloramycin in Streptomyces olivaceus

Organism: Streptomyces olivaceus (NCBI taxon 47716)
Biosynthetic class: PKS, Type II; saccharide, hybrid/tailoring
Locus: AM900040.1. Evidence linking the locus to the compound: Knock-out studies; Heterologous expression
Annotation: completeness complete, quality questionable.

Compounds
elloramycin: C32H36O15, 660.2054 Da; SMILES C[C@H]1[C@H]([C@@H]([C@H](O[C@@H]1OC2=CC3=CC4=C(C(=C3C(=C2C(=O)OC)C)O)C(=O)[C@@]5(C(=O)C=C([C@H]([C@@]5(C4=O)O)O)OC)OC)OC)OC)OC; bioactivity: cytotoxic

Elloramycin is a hybrid compound comprising a tetracenomycin scaffold and a sugar moiety. A second genomic loci comprises the Rha cluster - accession number: AM889123, Responsible for saccharide biosynthesis. Biosynthesis is discussed in PubMed ID: 18310024.

Genes, in cluster order
CAP12590.1 (133 aa, + strand): dehydrogenase
CAP12591.1 (223 aa, + strand): phosphatase. predicted role: biosynthetic, additional
CAP12592.1 (183 aa, + strand): membrane protein
elmD (CAP12593.1; 295 aa, + strand): C12a O-methyltransferase
elmE (CAP12594.1; 519 aa, + strand): elloramycin permease. predicted role: transport
elmF (CAP12595.1; 399 aa, + strand): ElmF protein
elmG (CAP12596.1; 539 aa, + strand): TcmB2 oxygenase. predicted role: biosynthetic, additional; domains DAO
elmH (CAP12597.1; 109 aa, + strand): TcmF1 monooxygenase
elmI (CAP12598.1; 96 aa, + strand): TcmF2 cyclase. predicted role: biosynthetic, additional
elmJ (CAP12599.1; 143 aa, + strand): third ring cyclase
elmK (CAP12600.1; 423 aa, + strand): ketoacyl synthase alpha. predicted role: biosynthetic; domain order PKS_KS(Iterative-KS)
elmL (CAP12601.1; 411 aa, + strand): ketoacyl synthase beta. predicted role: biosynthetic; domain order PKS_KS(Iterative-KS)
elmM (CAP12602.1; 83 aa, + strand): acyl carrier protein. predicted role: biosynthetic, additional; domain order PP-binding
elmNI (CAP12603.1; 152 aa, + strand): aromatase. predicted role: biosynthetic, additional; domain order Polyketide_cyc2
elmNII (CAP12604.1; 349 aa, + strand): C3 O-methyltransferase. predicted role: biosynthetic, additional
elmP (CAP12605.1; 276 aa, + strand): carboxyl O-methyltransferase
elmMI (CAP12606.1; 378 aa, + strand): rhamnose C2'-methyltransferase
elmGT (CAP12607.1; 382 aa, + strand): glycosyltransferase. predicted role: biosynthetic, additional; domains MGT
elmMII (CAP12608.1; 390 aa, + strand): rhamnose C3'-methyltransferase
elmMIII (CAP12609.1; 261 aa, + strand): rhamnose C4'-methyltransferase
CAP12610.1 (260 aa, + strand): dehydrogenase. predicted role: biosynthetic, additional; domain order PKS_KR
CAP12611.1 (309 aa, + strand): lipase. predicted role: biosynthetic, additional
CAP12612.1 (412 aa, - strand): solute binding protein. predicted role: biosynthetic, additional
CAP12613.1 (588 aa, - strand): VanW-like protein
CAP12614.1 (122 aa, + strand): IclR-family regulator. predicted role: regulatory

References: PMID 18310024